Cholesterol metabolism in Mycobacterium tuberculosis (strain CDC 1551 / Oshkosh)

Class: Steroid metabolism

Member: Medium/long-chain-fatty-acid--CoA/3-oxocholest-4-en-26-oate--CoA ligase, gene fadD19 (MT3616), UniProt P9WQ50, EC 6.2.1.2, 6.2.1.3, 6.2.1.42
  a medium-chain fatty acid + ATP + CoA = a medium-chain fatty acyl-CoA + AMP + diphosphate [RHEA:48340]
  a long-chain fatty acid + ATP + CoA = a long-chain fatty acyl-CoA + AMP + diphosphate [RHEA:15421]
  (25S)-3-oxocholest-4-en-26-oate + ATP + CoA = (25S)-3-oxocholest-4-en-26-oyl-CoA + AMP + diphosphate [RHEA:29291]
  Evidence for the pathway: by similarity
Member: Iron-dependent extradiol dioxygenase, gene hsaC (MT3673), UniProt P9WNW6, EC 1.13.11.25
  3,4-dihydroxy-9,10-secoandrosta-1,3,5(10)-triene-9,17-dione + O2 = (1E,2Z)-3-hydroxy-5,9,17-trioxo-4,5:9,10-disecoandrosta-1(10),2-dien-4-oate + H(+) [RHEA:21352]
  Cofactors: Fe(2+)
  Evidence for the pathway: by similarity
